fam20cl (ZFIN:ZDB-GENE-070705-319)
GO-CAM causal activity model. Organism: Danio rerio.

Annotated activities:
- fam20cl acts causally upstream of or within cellular response to estrogen stimulus [direct assay: PMID 18618001]